Toxicity of Selected Monoterpenes and Essential Oils Rich in These Compounds
Toxicity of Selected Monoterpenes and Essential Oils Rich in These Compounds. Karolina A. Wojtunik-Kulesza. Molecules. 2022 Mar;27(5):1716. PMC8912113, F1

Monoterpene synthesis via IPP and DMAPP pathway based on the MEP pathway of IPP and DMAPP synthesis. The MEP pathway is built-upon pyruvate and glyceraldehyde 3-phosphate (G3P) condensation by thiamine diphosphate enzyme 1-deoxy-ᴅ-xylulose-5-phosphate synthase (DXS) to form 1-deoxy-d-xylulose 5-phosphate (DXP). The latter is reduced by 1-deoxy-ᴅ-xylulose-5-phosphate reductoisomerase (DXR) to form MEP. In the next step, MEP is catalysed by 2-C-methyl-ᴅ-erythritol 4-phosphate cytidylyltransferase (MCT) to generate 4-(cytidine 5′-diphospho)-2-C-methyl-d-erythritol (CD-ME). After phosphorylation, cyclisation and ring opening, CD-ME is converted into 1-hydroxy-2-methyl-2-butenyl 4-diphosphate (HMBPP) under the catalysis of 4-diphosphocytidyl-2-C-methyl-d-erythritol kinase (CMK), 2-C-methyl-d-erythritol 2,4-cyclodiphosphate synthase (MDS) and 4-hydroxy-3-methylbut-2-enyldiphosphate synthase (HDS), respectively. The IPP and DMAPP derived from the MEP pathway are directly generated from HMBPP by 4-hydroxy-3-methylbut-2-enyl diphosphate reductase (HDR)—which is different from the MVA pathway [].

Text mining of the figure suggests these Homo sapiens genes: CTSL, NLN, SLC16A1, MCAT, MCPH1, CXCL9, CMPK1, GNB1, PAFAH1B1, YWHAE, SF3B1, TET2, ASXL1, GATA3
